Organism: Homo sapiens

Steps (the source gives no order; links and order are inferred where one step's product is used by another):

1. Complex assembly
Reaction: IL-1RAcP (IL1RAP) + TOLLIP + MYD88 + IL-1 (IL1A) [extracellular region] + IRAKs + IL-1R (IL1R1) → IL-1-alpha/IL-1RI/IL-1RAcP/TOLLIP/MYD88/IRAKs
Negative regulators: IL-1RA (IL1RN) [extracellular region]
Where:
  IRAKs = any of IRAK3, IRAK (IRAK1), IRAK2
  IL-1-alpha/IL-1RI/IL-1RAcP/TOLLIP/MYD88/IRAKs = complex of IL-1R (IL1R1), MYD88, IRAKs, IL-1 (IL1A), IL-1RAcP (IL1RAP), TOLLIP
Leads to: step 2

2.
Reaction: TRAF6 → TRAF6 {active}
Catalyst: IL-1-alpha/IL-1RI/IL-1RAcP/TOLLIP/MYD88/IRAKs
Leads to: step 5, step 9

3. Complex assembly
Reaction: IL-1RAcP (IL1RAP) + TOLLIP + MYD88 + IL-1-beta (IL1B) [extracellular region] + IRAKs + IL-1R (IL1R1) → IL-1-beta/IL-1RI/IL-1RAcP/TOLLIP/MYD88/IRAKs
Negative regulators: IL-1RA (IL1RN) [extracellular region]
Where:
  IL-1-beta/IL-1RI/IL-1RAcP/TOLLIP/MYD88/IRAKs = complex of IL-1-beta (IL1B), IL-1R (IL1R1), MYD88, IRAKs, IL-1RAcP (IL1RAP), TOLLIP
Leads to: step 4

4.
Reaction: TRAF6 → TRAF6 {active}
Catalyst: IL-1-beta/IL-1RI/IL-1RAcP/TOLLIP/MYD88/IRAKs
Leads to: step 5, step 9

5.
Reaction: ECSIT → ECSIT {active}
Catalyst: TRAF6 {active}
Leads to: step 6

6.
Reaction: MEKK1 (MAP3K1) → MEKK1 (MAP3K1) {active}
Catalyst: ECSIT {active}
Leads to: step 7, step 8, protein ubiquitination

7.
Reaction: MEK6 (MAP2K6) + MEK3 (MAP2K3) → MEK3 (MAP2K3) {active} + MEK6 (MAP2K6) {active}
Catalyst: MEKK1 (MAP3K1) {active}
Leads to: step 11, step 13

8.
Reaction: IKK2/IKK3/IKK1 → IKK2/IKK3/IKK1 {active}
Catalyst: MEKK1 (MAP3K1) {active}
Where:
  IKK2/IKK3/IKK1 = complex of IKK-beta (IKBKB), IKK-alpha (CHUK), IKK3 (IKBKG)
  IKK2/IKK3/IKK1 {active} = complex of IKK-beta (IKBKB), IKK-alpha (CHUK), IKK3 (IKBKG)
Leads to: protein ubiquitination

9.
Reaction: Tak1/TAB1/TAB2 → Tak1/TAB1/TAB2 {active}
Catalyst: TRAF6 {active}
Where:
  Tak1/TAB1/TAB2 = complex of TAB2, TAK1 (MAP3K7), TAB1
  Tak1/TAB1/TAB2 {active} = complex of TAB2, TAK1 (MAP3K7), TAB1
Leads to: step 10, step 20

10.
Reaction: MEK6 (MAP2K6) + MEK3 (MAP2K3) → MEK3 (MAP2K3) {active} + MEK6 (MAP2K6) {active}
Catalyst: Tak1/TAB1/TAB2 {active}
Negative regulators: RKIP (PEBP1)
Leads to: step 11, step 13

11.
Reaction: p38 (MAPK14) → p38 (MAPK14) {active}
Catalyst: MEK6 (MAP2K6) {active} | MEK3 (MAP2K3) {active}
Leads to: step 12

12.
Reaction: AP-1 → AP-1 {active}
Location: nucleus
Catalyst: p38 (MAPK14) {active}
Where:
  AP-1 = complex of c-JUN, c-FOS
  AP-1 {active} = complex of c-FOS, c-JUN
Leads to: step 15, step 16, step 17, step 18, step 19

13.
Reaction: JNK (MAPK8) → JNK (MAPK8) {active}
Catalyst: MEK3 (MAP2K3) {active} | MEK6 (MAP2K6) {active}
Leads to: step 14

14.
Reaction: AP-1 → AP-1 {active}
Location: nucleus
Catalyst: JNK (MAPK8) {active}
Leads to: step 15, step 16, step 17, step 18, step 19

15. Gene expression
Product: IL-6 (IL6)
Activators (+): AP-1 {active} [nucleus]

16. Gene expression
Product: IFN (IFNA1)
Activators (+): AP-1 {active} [nucleus]

17. Gene expression
Product: IFN-beta (IFNB1)
Activators (+): AP-1 {active} [nucleus]

18. Gene expression
Product: TGF-beta
Activators (+): AP-1 {active} [nucleus]
Where:
  TGF-beta = any of TGF-beta2 (TGFB2), TGF-beta1 (TGFB1), TGF-beta3 (TGFB3)

19. Gene expression
Product: TNF-alpha
Activators (+): AP-1 {active} [nucleus]

20.
Reaction: NIK (MAP4K4) → NIK (MAP4K4) {active}
Catalyst: Tak1/TAB1/TAB2 {active}
Leads to: step 21

21.
Reaction: IKK2/IKK3/IKK1 → IKK2/IKK3/IKK1 {active}
Catalyst: NIK (MAP4K4) {active}
Negative regulators: RKIP (PEBP1)
Leads to: protein ubiquitination

22. Transport
Reaction: NF-kappa-B {form 2} [cytoplasm] → NF-kappa-B {form 2} [nucleus]
Where:
  NF-kappa-B {form 2} = complex of p50, RELA
Leads to: step 23, step 24, step 25, step 26, step 27

23. Gene expression
Product: IL-6 (IL6)
Activators (+): NF-kappa-B {form 2} [nucleus]

24. Gene expression
Product: TNF-alpha
Activators (+): NF-kappa-B {form 2} [nucleus]

25. Gene expression
Product: IFN-beta (IFNB1)
Activators (+): NF-kappa-B {form 2} [nucleus]

26. Gene expression
Product: TGF-beta
Activators (+): NF-kappa-B {form 2} [nucleus]

27. Gene expression
Product: IFN (IFNA1)
Activators (+): NF-kappa-B {form 2} [nucleus]

Genes (35): CHUK, ECSIT, FOS, IFNA1, IFNB1, IKBKB, IKBKG, IL1A, IL1B, IL1R1, IL1RAP, IL1RN, IL6, IRAK1, IRAK2, IRAK3, JUN, MAP2K3, MAP2K6, MAP3K1, MAP3K7, MAP4K4, MAPK14, MAPK8, MYD88, PEBP1, RELA, TAB1, TAB2, TGFB1, TGFB2, TGFB3, TNF, TOLLIP, TRAF6

These steps make up the pathway: signal transduction through il1r
BioCarta (as imported by the Pathway Interaction Database) il1rpathway

Outcomes:
- protein ubiquitination: activators (+): IKK2/IKK3/IKK1 {active}
- protein ubiquitination: negative regulators: RKIP (PEBP1)